One subsystem of iYL1228, a genome-scale metabolic model of Klebsiella pneumoniae subsp. pneumoniae MGH 78578: 5 reactions and 5 genes.

- 1,5-Diaminopentane + 2-Oxoglutarate => L-Glutamate + H2O + H+ + Piperideine in the cytosol. Cadaverine aminotranferase, no gene assigned.
- 5-Aminopentanoate + 2-Oxoglutarate <=> L-Glutamate + 5-Oxopentanoate in the cytosol. 5-aminopentanoate:2-oxoglutarate aminotransferase (EC 2.6.1.48), encoded by gabT [KPN_00255].
- H2O + NAD+ + 5-Oxopentanoate <=> Glutarate + 2 H+ + NADH in the cytosol. Glutarate-semialdehyde:NAD+ oxidoreductase (EC 1.2.1.20), encoded by gabD [KPN_00256] or KPN_04772.
- ATP C10H12N5O13P3 + CoA + Glutarate => ADP C10H12N5O10P2 + Glutaryl-CoA mitochondria + Phosphate in the cytosol. Glutaryl-CoA synthetase (EC 6.2.1.6), encoded by sucD [KPN_00735].
- 2 H2O + NAD+ + Piperideine => 5-Aminopentanoate + H+ + NADH in the cytosol. Piperideine dehydrogenase (EC 1.5.1), encoded by garR [KPN_03537].

Subsystem: Lysine Metabolism